PIWIL3 (Homo sapiens): relations recorded in Comparative Toxicogenomics Database
Gene-to-gene relations here were derived automatically, often by joining two papers through a shared chemical. They need not mean that one gene acts on the other.

PIWIL3 is affected by CGP 52608 [PMID 28238834]; aflatoxin B1 [PMID 27153756]; benzo[a]pyrene [PMID 27901495, 30157460]; valproic acid [PMID 29154799].
PIWIL3 is in a complex with RORA.